Signed pathway graph from NCI-PID. Organism: Homo sapiens.

CEBPB activates transcription of (+) HSP90B1; LBP
GTP activates or gives rise to (+) GDP; PAK1
RAC1/GDP activates or gives rise to (+) GDP; PAK1
IL6/IL6RA is a complex of IL6R, IL6
Macrophage promotes (+) cell cycle arrest (process)
Plasma Cell Myeloma activates transcription of (+) BCL-XL
IL6/IL6RA/gp130 (dimer)/JAK1/JAK1/LMO4 is a complex of PTPEC, gp130 (dimer)/JAK1/JAK1/LMO4, IL6/IL6RA
IL6/IL6RA/gp130 (dimer)/JAK1/JAK1/LMO4 activates or gives rise to (+) STAT3; SHP2; STAT1; MAP2K6; VAV1
VAV1 activates or gives rise to (+) PAK1
PAK1 activates or gives rise to (+) MAP2K4
MAP2K4 activates or gives rise to (+) nPKC-delta
nPKC-delta activates or gives rise to (+) STAT3
IL6/IL6RA/gp130 (dimer)/JAK1/JAK1/LMO4/HCK is a complex of HCK, IL6/IL6RA/gp130 (dimer)/JAK1/JAK1/LMO4
IL6/IL6RA/gp130 (dimer)/JAK1/JAK1/LMO4/HCK activates or gives rise to (+) GRB2/SOS1/GAB family
GRB2/SOS1/GAB family activates or gives rise to (+) GRB2/SOS1/GAB family
MAP2K6 activates or gives rise to (+) p38alpha-beta-active
IL6/IL6RA/gp130 (dimer)/JAK2/JAK2/LMO4 is a complex of gp130 (dimer)/JAK2/JAK2/LMO4, IL6/IL6RA
IL6/IL6RA/gp130 (dimer)/TYK2/TYK2/LMO4 is a complex of PTPEC, gp130 (dimer)/TYK2/TYK2/LMO4, IL6/IL6RA
p38alpha-beta activates or gives rise to (+) p38alpha-beta-active
p38alpha-beta-active activates transcription of (+) SOCS3
IL6/IL6RA/gp130 (dimer)/JAK1/JAK1/LMO4/SOCS3 is a complex of SOCS3, IL6/IL6RA/gp130 (dimer)/JAK1/JAK1/LMO4
IL6/IL6RA/gp130 (dimer)/JAK1/JAK1/LMO4/SOCS3 inhibits (-) STAT3; SHP2; STAT1
STAT1/PIAS1 is a complex of IL6/IL6RA/gp130 (dimer)/JAK1/JAK1/LMO4, PIAS1, STAT1
GRB2/SOS1/GAB family/SHP2 is a complex of IL6/IL6RA/gp130 (dimer)/JAK1/JAK1/LMO4/HCK, GRB2/SOS1/GAB family, SHP2
GRB2/SOS1/GAB family/SHP2 promotes (+) MAPKKK cascade (process)
GRB2/SOS1/GAB family/SHP2 represses transcription of (-) A2M
GRB2/SOS1/GAB family/SHP2/PI3K is a complex of PI3K, GRB2/SOS1/GAB family/SHP2
GRB2/SOS1/GAB family/SHP2/PI3K activates or gives rise to (+) AKT1
GRB2/SOS1/GAB family/SHP2/PI3K promotes (+) MAPKKK cascade (process)
AKT1 activates or gives rise to (+) FOXO1
AKT1 activates transcription of (+) MCL1
MCL1 promotes (+) cell survival (process)
FOXO1 activates or gives rise to (+) FOXO1
FOXO1 promotes (+) cell cycle arrest (process)
MAPKKK cascade activates or gives rise to (+) AP1
AP1 activates transcription of (+) TIMP1; LBP
STAT3 (dimer) is a complex of STAT3
STAT3 (dimer) activates transcription of (+) BCL-XL; JUNB; MYC; TNFSF11; HSP90B1; CEBPD; TIMP1; LBP; FGG; CRP; IRF1
STAT3 (dimer) promotes (+) cell cycle arrest (process); macrophage differentiation (process); cell survival (process)
STAT3 (dimer)/PIAS3 is a complex of IL6/IL6RA/gp130 (dimer)/JAK1/JAK1/LMO4, PIAS3/MITF, STAT3 (dimer)
MITF is released or formed from PIAS3/MITF, STAT3 (dimer)
STAT3 (dimer)/FOXO1 is a complex of IL6/IL6RA/gp130 (dimer)/JAK1/JAK1/LMO4, FOXO1, STAT3 (dimer)
STAT3 (dimer)/FOXO1 activates transcription of (+) A2M
TNFSF11 promotes (+) bone resorption (process)
positive regulation of NF-kappaB transcription factor activity activates transcription of (+) JUNB

Genes (38): A2M, AKT1, BCL2L1, CEBPB, CEBPD, CRP, FGG, FOXO1, GRB2, HCK, HSP90B1, IL6, IL6R, IRF1, JAK1, JAK2, JUNB, LBP, LMO4, MAP2K4, MAP2K6, MCL1, MITF, MYC, PAK1, PIAS1, PIAS3, PRKCD, PTPN11, RAC1, SOCS3, SOS1, STAT1, STAT3, TIMP1, TNFSF11, TYK2, VAV1

Pathway: IL6-mediated signaling events